MNXR194029: reaction in the MetaNetX namespace

Reaction: guanosine (MNXM1103400) [side 1] + H(+) (MNXM1) [side 1] + ADP (MNXM40333) [side 1] + phosphate (MNXM9) [side 1] = guanosine (MNXM1103400) [side 2] + ATP (MNXM3) [side 1] + H2O (WATER) [side 1]
Mass and charge balanced. Transport between compartments.
Compounds:
- guanosine (MNXM1103400; chebi:16750), C10H13N5O5, charge 0, SMILES NC1=NC2=C(N=CN2[C@@H]2O[C@H](CO)[C@@H](O)[C@H]2O)C(=O)N1
- H(+) (MNXM1; mnx:PROTON), H, charge 1, SMILES [H+]
- ADP (MNXM40333; chebi:456216), C10H12N5O10P2, charge -3, SMILES NC1=NC=NC2=C1N=CN2[C@@H]1O[C@H](COP(=O)([O-])OP(=O)([O-])[O-])[C@@H](O)[C@H]1O
- phosphate (MNXM9; chebi:43474), HO4P, charge -2, SMILES [H]OP(=O)([O-])[O-]
- ATP (MNXM3; chebi:30616), C10H12N5O13P3, charge -4, SMILES NC1=NC=NC2=C1N=CN2[C@@H]1O[C@H](COP(=O)([O-])OP(=O)([O-])OP(=O)([O-])[O-])[C@@H](O)[C@H]1O
- H2O (WATER; mnx:WATER), H2O, charge 0, SMILES [H]O[H]

The same reaction in each source database:
- MetaCyc TRANS-RXN-451: guanosine [outside] + ATP [inside] + H2O [inside] => guanosine [inside] + ADP [inside] + phosphate [inside] + H+ [inside]
